Organism: Edwardsiella ictaluri (strain 93-146)

Sub-pathway: AMP from ADP
Step 1 of 1: Adenylate kinase, gene adk (NT01EI_1123), UniProt C5BD16, EC 2.7.4.3
  AMP + ATP = 2 ADP [RHEA:12973]
  Location: Cytoplasm
  Evidence for the pathway: by sequence model

Sub-pathway: AMP from adenine
Step 1 of 1: Adenine phosphoribosyltransferase, gene apt (NT01EI_1107), UniProt C5BCZ7, EC 2.4.2.7
  AMP + diphosphate = 5-phospho-alpha-D-ribose 1-diphosphate + adenine [RHEA:16609]
  Location: Cytoplasm
  Function: Catalyzes a salvage reaction resulting in the formation of AMP, that is energically less costly than de novo synthesis.
  Evidence for the pathway: by sequence model

Pathway: AMP biosynthesis via salvage pathway (purine metabolism) in Edwardsiella ictaluri (strain 93-146).
